m-Xylene degradation pathway (EAWAG Biocatalysis/Biodegradation Database)

m-Xylene Pathway Map
m-Xylene is used as an intermediate in synthesis, as a solvent and is found in fossil fuels. It is obtained from the refinement of petroleum. m-Xylene enters the atmosphere during the combustion of gasoline. When gasoline or other petroleum fuels spill into soil, m-xylene and related compounds are moderately mobile and may leach into groundwater. It has been found to persist for several years in groundwater if introduced initially at a high concentration. However, m-xylene is biodegradable in soil and groundwater. The related p-Xylene and o-Xylene pathways are also included in the UM-BBD.
Organisms known to start this pathway: Pseudomonas putida mt-2; Sphingomonas yanoikuyae.

Reactions in order from the starting compound:
1. m-Xylene (Cc1cccc(C)c1) + NADH + O2 => 3-Methylbenzyl alcohol (Cc1cccc(CO)c1) + NAD+ + H2O; catalysed by xylene monooxygenase (EC 1.14.13.-); rule bt0036: aromatic Methyl to primary Alcohol; reference: Suzuki M, Hayakawa T, Shaw JP, Rekik M, Harayama S. J Bacteriol (1991) 173(5): 1690-5.
2. 3-Methylbenzyl alcohol (Cc1cccc(CO)c1) + NAD+ => 3-Methylbenzaldehyde (Cc1cccc(C=O)c1) + NADH + H+; catalysed by benzyl alcohol dehydrogenase (EC 1.1.1.90); rule bt0001: primary Alcohol to Aldehyde; reference: Katagiri M, Takemori S, Nakazawa K, Suzuki H, Akagi K. Biochim Biophys Acta (1967) 139(1): 173-6.
3. 3-Methylbenzaldehyde (Cc1cccc(C=O)c1) + NADP+ + H2O => m-Methylbenzoate (Cc1cccc(c1)C([O-])=O) + NADPH + 2H+; catalysed by benzaldehyde dehydrogenase (EC 1.2.1.7); rule bt0003: Aldehyde to Carboxylate; reference: Chalmers RM, Fewson CA. Biochem J (1989) 263(3): 913-9.
4. m-Methylbenzoate (Cc1cccc(c1)C([O-])=O) + NADH + O2 + H+ => 1,2-Dihydroxy-3-methylcyclohexa-3,5-dienecarboxylate (CC1=CC=C[C@@](O)([C@H]1O)C([O-])=O) + NAD+; catalysed by toluate dioxygenase (EC 1.14.12.-); rule bt0368: 1-carboxy-2-unsubstituted Aromatic to 1-Carboxy-1,2-dihydroxy-2-hydroaromatic; reference: Harayama S, Rekik M, Timmis KN. Mol Gen Genet (1986) 202(2): 226-34.
5. 1,2-Dihydroxy-3-methylcyclohexa-3,5-dienecarboxylate (CC1=CC=C[C@@](O)([C@H]1O)C([O-])=O) + NAD+ => 3-Methylcatechol (Cc1cccc(O)c1O) + NADH + H+ + CO2; catalysed by 1,2-dihydroxy-3-methyl-cyclohexa-3,5-diene-carboxylate dehydrogenase (EC 1.3.1.-); rule bt0056: 1-Carboxy-1,2-dihydroxy-2-hydrobenzenoid to Catechol derivative; reference: Neidle E, Hartnett C, Ornston LN, Bairoch A, Rekik M, Harayama S. Eur J Biochem (1992) 204(1): 113-20.

Text map:
                   m-Xylene
          Sphingomonas yanoikuyae B1
           Pseudomonas putida mt-2
                      |
                      |
                      | xylene monooxygenase
                      |
                      |
                      v
             3-Methylbenzyl alcohol
                      |
                      |
                      | benzylalcohol dehydrogenase
                      |
                      |
                      v
             3-Methylbenzaldehyde
                      |
                      |
                      | benzaldehyde dehydrogenase
                      |
                      |
                      v                       from the
              m-Methylbenzoate <----- N,N-Diethyl-m-toluamide
                      |                       Pathway
                      |
                      | toluate dioxygenase
                      |
                      |
                      v
       1,2-Dihydroxy-3-methylcyclohexa-
             3,5-dienecarboxylate
                      |
                      | 1,2-dihydroxy-
                      | 3-methylcyclohexa-
                      | 3,5-dienecarboxylate
                      | dehydrogenase
                      v
              3-Methylcatechol
                      |
                      |
                      |
                      |
                      v
                   to the
               Toluene Pathway